Reaction: Pail345p hs 18 1 18 1 + ADP = Pail34p hs 18 1 18 1 + ATP
Not balanced or not checked.
Compounds:
- Pail345p hs 18 1 18 1 (MNXM147553; biggM:pail345p_hs_18_1_18_1)
- ADP (MNXM40333; chebi:456216), C10H12N5O10P2, charge -3, SMILES NC1=NC=NC2=C1N=CN2[C@@H]1O[C@H](COP(=O)([O-])OP(=O)([O-])[O-])[C@@H](O)[C@H]1O
- Pail34p hs 18 1 18 1 (MNXM148402; biggM:pail34p_hs_18_1_18_1)
- ATP (MNXM3; chebi:30616), C10H12N5O13P3, charge -4, SMILES NC1=NC=NC2=C1N=CN2[C@@H]1O[C@H](COP(=O)([O-])OP(=O)([O-])OP(=O)([O-])[O-])[C@@H](O)[C@H]1O

The same reaction in each source database:
- BiGG: ADP C10H12N5O10P2 + H+ + Pail345p hs 18 1 18 1[c] = ATP C10H12N5O13P3 + Pail34p hs 18 1 18 1[c]

Names: PI34P5K 18 1 18 1

Source identifiers: BiGG PI34P5K_18_1_18_1
MetaNetX MNXR102694
